Organism: Homo sapiens

Complexes listed under this subunit:
[this subunit] x8 [PDB; PDB:6ie2]

Subunit: ALKBH1